Text mining of the figure suggests these Homo sapiens genes: P2RX1, P2RX7, P2RY12, ENTPD1, NT5E, WDTC1, MFAP1

Caption: The CD39/CD73 pathway modulates vascular inflammation and thrombosis in response to injury. Nucleotides released during cell activation/injury bind to P2 receptors to activate thrombo-inflammatory programs in the vasculature by binding to receptors on the endothelium, platelets and leukocytes. Endothelial and circulating leukocytes express the catabolic machinery to convert ATP/ADP into adenosine to quench the pro-inflammatory and pro-thrombotic signals and exert a potent, protective vascular effect. Adenosine triphosphate (ATP); adenosine diphosphate (ADP); adenosine monophosphoate (ADP).
Paper: CD39: Interface between Vascular Thrombosis and Inflammation. Yogendra M. Kanthi, et al. Curr Atheroscler Rep. 2014 Jul;16(7):425-425. PMC6800993, F1
Pathway figure: The CD39/CD73 pathway modulates vascular inflammation and thrombosis in response to injury
